JARID2-AS1 (Homo sapiens): relations recorded in Comparative Toxicogenomics Database

JARID2-AS1 is affected by gold molecular entity [PMID 34973136].